# Small proline rich proteins
Organism: Homo sapiens
Source: HGNC, mainclass

Members (11):
- SPRR1A, SPRR1B, SPRR2A, SPRR2B, SPRR2D, SPRR2E, SPRR2F, SPRR2G, SPRR3, SPRR4, SPRR5